# ADCY10
Organism: Homo sapiens
Identifier: Q96PN6
Protein name: Adenylate cyclase type 10

Regulation collected from pathway and interaction resources:
AR (Androgen receptor) regulates transcription of ADCY10 [HTRIdb; PMID 20610535]
Binding partners, no direction known: MTG1 [Cui2007, Wang]; PRKACB [Cui2007, Wang]

Intercellular roles and location: ecm, intracellular, plasma membrane, receptor, transmembrane